Pathway figure: Mitochondrial Ca2+ channels/transporters and role in mitochondrial function
Paper: Mitochondrial Ryanodine Receptors and Other Mitochondrial Ca2+ Permeable Channels. Shin-Young Ryu, et al. FEBS Lett. ;584(10):1948-1955. PMC2866836, F1
Candidate Homo sapiens genes, from OCR of the figure and alias matching: CAT, MCU, DCC

Caption: Mitochondrial Ca2+ channels/transporters and role in mitochondrial function. Mitochondrial Ca2+ uptake is determined by the mitochondrial Ca2+ uniporter (MCU), rapid mode of uptake (RaM), and ryanodine receptor (mRyR, or RyR1). The mitochondrial permeability transition pore (mPTP), Na+/Ca2+ exchanger (mNCX), H+/Ca2+ exchanger (mHCX, encoded by Letm1), and DAG activated cation channels (DCC) contribute to Ca2+ efflux. Mitochondrial Ca2+ uptake contributes to (a) shaping cytosolic Ca2+ signals and triggering metabolic coupling by enhancing mitochondrial ATP synthesis: (b) stimulation of Ca2+ dependent dehydrogenases of the TCA cycle [] to increase NADH/FADH production used to feed electrons through the electron transport chain (ETC) and (c) activation of the ATP synthase []. However, mitochondrial Ca2+ overload can trigger (d) mPTP activation, (e) ROS generation, and cell death. Voltage dependent anion-selective channels (VDAC) provide a pathway for Ca2+ and metabolite transport across the mitochondrial outer membrane. MIM and MOM; mitochondrial inner and outer membranes, respectively.
